Reaction: ATP + Coenzyme A + Citrate <-> ADP + Phosphate + Acetyl-CoA + Oxaloacetate (SABIO-RK)

Homo sapiens: ATP citrate synthase (EC 2.3.3.8).
  Coenzyme A + ATP + Citrate => ADP + Phosphate + Oxaloacetate + Acetyl-CoA; rate law Michaelis-Menten; Km(Coenzyme A) 1.1e-05 M, Vmax 4e-07 katal g^-1
  Citrate + Coenzyme A + ATP => Acetyl-CoA + Phosphate + Oxaloacetate + ADP; rate law Michaelis-Menten; Vmax 4e-07 katal g^-1, Km(ATP) 0.0013 M
  Citrate + ATP + Coenzyme A => ADP + Phosphate + Oxaloacetate + Acetyl-CoA; rate law Michaelis-Menten; Vmax 4e-07 katal g^-1, Km(Citrate) 0.00012 M
  ATP + Coenzyme A + Citrate => Oxaloacetate + Phosphate + Acetyl-CoA + ADP; rate law Competitive inhibition; Ki(L(-)-Hydroxycitrate) 0.0003 M